Targets of GTT1
Saccharomyces cerevisiae S288C, Saccharomyces Genome Database

Regulator gene: YIR038C, bifunctional glutathione transferase/peroxidase

Activated targets (1):
- YVC1 (YOR087W), Yvc1p: Western blot, cellular response to stress
